Organism: Mus musculus
Source: PhosphoSitePlus regulatory sites

Modified sites with a known effect (2):
- S161 phosphorylation: TTAAAPPsPLKRRRL | function: molecular association, regulation | process: transcription, induced | other binding: DNA (induced) | PMID 31915377
- S970 phosphorylation: AGQAEPLsPRPPPCP | function: molecular association, regulation | process: transcription, induced | other binding: DNA (induced) | PMID 31915377

Protein: Rreb1 (ras responsive element binding protein 1)
Protein type: C2H2-type zinc finger protein; DNA-binding; Motility/polarity/chemotaxis; Nuclear receptor co-regulator; Transcription, coactivator/corepressor
UniProt: Q3UH06
